Target: BMP8A
Organism: Homo sapiens
Identifier: Q7Z5Y6
Protein name: Bone morphogenetic protein 8A

Regulation collected from pathway and interaction resources:
Signalling regulators without a cited paper, each inhibits BMP8A: BMP3, LEFTY1, LEFTY2 [CellChatDB-cofactors]; CHRD, NOG [CellChatDB-cofactors, KEGG-MEDICUS, Wang]; GREM1, GREM2, NBL1 [CellChatDB-cofactors, KEGG-MEDICUS]
Signalling regulators without a cited paper, each activates BMP8A: GLI1, GLI2, GLI3 [Wang]
AR (Androgen receptor) regulates transcription of BMP8A [HTRIdb; PMID 20610535]
hsa-miR-4497 targets the mRNA of BMP8A [miRTarBase; PMID 33579314]

Intercellular roles and location: ecm, extracellular, ligand, secreted